Text mining of the figure suggests these Homo sapiens genes: MOS, BAD, ATE1, SRF
Text mining of the figure suggests these Mus musculus genes: Mos, Bad, Ate1, H3, Srf

Caption: ERK/MAPK signaling pathway that is involved with pituitary adenoma comparative-proteomic data. Red label = upregulated, green label = downregulated. The various shapes of nodes denote the different functions. A duplicated shape means this node contains multiple components. An arrow denotes the pathway direction. A line with a small circle denotes a biological result.
Paper: Signaling pathway networks mined from human pituitary adenoma proteomics data. Xianquan Zhan, et al. BMC Med Genomics. 2010;3:13-13. PMC2884164, F9
Pathway figure: ERK/MAPK signaling pathway that is involved with pituitary adenoma comparative-proteomic data
